The Proteosomal Beta-Barrel NanoPore (P-BB-NP) Family (TC 1.D.253)

Transporter Classification Database family. Class 1: Channels/Pores; subclass 1.D: Non-Ribosomally Synthesized Channels. 1 transport systems.

1.D.253.1.1  Protein constituents of the Proteosomal β-barrel-nanopore complex: Mouse REG; 5MSJ; PA28α; 3.5 Å resolutionAnthrax protective antigen, 3J9C; 2.9 Å resolutionThermoplasma acidophilum proteosome, 1YA7; 2.3 Å resolutionThe designed proteosome nanopore (ATPgS-bound VAT complex) 5G4G; 7.8 Å resolution
Example: Proteosomal β-barrel-nanopore complex derived of proteins from dissimilar sources. [A peptide trimeric (GGS)n linker was used to connect the relevant protein domains (Zhang et al. 2021). See TC family (1.D.253)) description for details.]
Substrates: peptide, protein
Protein: PA28 - Length: